Pathway figure: HIF-1 signaling pathway with overlay data from differential expression and reporter metabolites analysis
Paper: Integrative transcriptomic analysis of tissue-specific metabolic crosstalk after myocardial infarction. Muhammad Arif, et al. eLife. 2021;10:e66921. PMC8186902, F4
Text mining of the figure suggests these Homo sapiens genes: IFNG, TLR4, MAFK, LDHA, EPO, PDK1, TERC, PFKL, GAPDH, ALDOA
Text mining of the figure suggests these Mus musculus genes: Ifng, tor, Mafk, Ldha, Epo, cla, Pdk1, Hk, Terc, Pfkl, Gapdh, Aldoa
